Organism: Escherichia coli (strain K12)

Sub-pathway: L-glutamate from 2-oxoglutarate and L-glutamine (NADP(+) route)
Step 1 of 1: Glutamate synthase [NADPH] large chain, gene gltB (b3212), UniProt P09831, EC 1.4.1.13
  2 L-glutamate + NADP(+) = L-glutamine + 2-oxoglutarate + NADPH + H(+) [RHEA:15501] PMID:4565085
  Cofactors: [3Fe-4S] cluster, FAD, FMN
  Function: Catalyzes the conversion of L-glutamine and 2-oxoglutarate into two molecules of L-glutamate.
Step 1 of 1: Glutamate synthase [NADPH] small chain, gene gltD (b3213), UniProt P09832, EC 1.4.1.13
  2 L-glutamate + NADP(+) = L-glutamine + 2-oxoglutarate + NADPH + H(+) [RHEA:15501] PMID:4565085
  Cofactors: [4Fe-4S] cluster

Pathway: L-glutamate biosynthesis via GLT pathway (amino-acid biosynthesis) in Escherichia coli (strain K12).
